BglR - Bifidobacteriaceae
Bifidobacteriaceae, RegPrecise 3

Biological process: Beta-glucosides utilization
Effector: Beta-glucoside
Regulator family: LacI
Regulator type: Transcription factor
Regulation mode: repressor
Genomes: Bifidobacterium adolescentis ATCC 15703 (5 genes); Bifidobacterium dentium Bd1 (5 genes); Bifidobacterium breve DSM 20213 (4 genes); Bifidobacterium angulatum DSM 20098 (5 genes)
Most common sites: CAGTCTAACCGCTTAGATTG, AAATCTAAGCGCTTAAATTG, CAATCTAAGCGGTTAGATTG, GCATCAAAGCGCTTAGACTG, CAATCTAAGCGCTTAAATAT, GTACCAAAGCGCTTAAATTG

Regulated gene orthologs, most conserved first:
- bglE (Beta-glucosides ABC transporter, substrate-binding protein): 4 of 4 genomes (BAD_1290, BDP_0952, BIFBRE_00248, BIFANG_00261)
- bglF (Beta-glucosides ABC transporter, permease component 1): 4 of 4 genomes (BAD_1289, BDP_0951, BIFBRE_00249, BIFANG_00260)
- bglG (Beta-glucosides ABC transporter, permease component 2): 4 of 4 genomes (BAD_1288, BDP_0950, BIFBRE_00250, BIFANG_00259)
- bglB (Beta-glucosidase (EC 3.2.1.21)): 4 of 4 genomes (BAD_1287, BDP_0949, BIFBRE_00251, BIFANG_00258)
- bglR (Transcriptional regulator of beta-glucosides utilization, LacI family): 3 of 4 genomes (BAD_1291, BDP_0953, BIFANG_00262)
